LZTS2 (Homo sapiens): relations recorded in PhosphoSitePlus

LZTS2 has its phosphorylation controlled by CSNK1D [PMID 33420362].